Reaction: NADH + (S)-2-methylbutanal + H(+) = (S)-2-methylbutan-1-ol + NAD(+)
Mass and charge balanced.
Compounds:
- NADH (MNXM10; chebi:57945), C21H27N7O14P2, charge -2, SMILES NC(=O)C1=CN([C@@H]2O[C@H](COP(=O)([O-])OP(=O)([O-])OC[C@H]3O[C@@H](N4C=NC5=C4N=CN=C5N)[C@H](O)[C@@H]3O)[C@@H](O)[C@H]2O)C=CC1
- (S)-2-methylbutanal (MNXM165360; chebi:88414), C5H10O, charge 0, SMILES CC[C@H](C)C=O
- H(+) (MNXM1; mnx:PROTON), H, charge 1, SMILES [H+]
- (S)-2-methylbutan-1-ol (MNXM1107133; chebi:50625), C5H12O, charge 0, SMILES CC[C@H](C)CO
- NAD(+) (MNXM8; chebi:57540), C21H26N7O14P2, charge -1, SMILES NC(=O)C1=CC=C[N+]([C@@H]2O[C@H](COP(=O)([O-])OP(=O)([O-])OC[C@H]3O[C@@H](N4C=NC5=C4N=CN=C5N)[C@H](O)[C@@H]3O)[C@@H](O)[C@H]2O)=C1

The same reaction in each source database:
- SABIO-RK: NAD+ + S-(-)-2-Methylbutan-1-ol = NADH + H+ + S-(-)-2-Methylbutan-1-al
- SABIO-RK: NAD+ + (S)-2-Methylbutanol = NADH + H+ + (S)-2-Methylbutanal

Names: alcohol dehydrogenase
EC numbers: 1.1.1.1 (alcohol dehydrogenase)
Source identifiers: SABIO-RK 10755, SABIO-RK 11579
MetaNetX MNXR130011
